Relations of Homo sapiens MRPL24 in Comparative Toxicogenomics Database, through Pathway Commons
Pathway Commons computed the links between genes from records about chemicals. Many just mean that two genes share a chemical or a treatment in the cited papers.

MRPL24 has its state changed by AQP7 [PMID 11972053, 32406909]; AQP9 [PMID 11972053, 19341753, 32406909]; AS3MT [PMID 28537708, 32406909]; CTSL [PMID 23968587, 32406909]; GSTO1 [PMID 16930657, 32406909]; OGA; PNP [PMID 12928150, 19248796, 32406909]; SLCO1B1 [PMID 16479312, 32406909].
MRPL24 is affected by 2-methylcholine [PMID 21179406]; 4,4'-sulfonyldiphenol [PMID 31945527]; Arsenic [PMID 28242323]; Arsenic Trioxide [PMID 20458559]; Vitamin E [PMID 19244175]; acrylamide [PMID 32763439]; aflatoxin B1 [PMID 27153756]; all-trans-retinoic acid [PMID 16249480, 33167477]; aristolochic acid A [PMID 33212167]; arsenite(3-) [PMID 32406909]; benzo[a]pyrene [PMID 27901495]; bisphenol A [PMID 25047013, 34186270, 34947998]; cisplatin [PMID 27594783]; copper(II) sulfate [PMID 19549813]; enzyme inhibitor [PMID 23301498]; ethyl methanesulfonate [PMID 23649840]; lipopolysaccharide [PMID 31059760]; methyl methanesulfonate [PMID 23649840]; paracetamol [PMID 17562736, 25704631, 29067470, 31059760, 33387578]; ribonucleotide; urethane [PMID 28818685]; valproic acid [PMID 20546886, 23179753, 25979313].
MRPL24 is in a complex with G3BP1.